# 9-Hydroxybenzo[a]pyrene
KEGG compound C14556

Properties
* Formula: C20H12O
* Exact mass: 268.0888
* Mol weight: 268.31

Reactions
* Benzo[a]pyrene-9,10-oxide <=> 9-Hydroxybenzo[a]pyrene (R07086)
* 9-Hydroxybenzo[a]pyrene + NADPH + Oxygen + H+ <=> 9-Hydroxybenzo[a]pyrene-4,5-oxide + NADP+ + H2O (R07087, EC 1.14.14.1, 1.14.14.-)

Pathways
* Metabolism of xenobiotics by cytochrome P450 (map00980)
* Chemical carcinogenesis - DNA adducts (map05204)

Cross-references
* CAS: 17573-21-6
* PubChem: 17395556
* ChEBI: 34512
* J-GLOBAL: J2.748K
